Automatic matches of the figure's words to Homo sapiens gene names (unchecked): ACE, ACE2, SLC6A19

Caption: Main components of RAAS pathway in SB CD (left) compared with non-IBD (right). We hypothesize that ACE2 reduction in CD leads to low SLC6A19 levels and hence, low tryptophan, tipping the balance towards inflammation and fibrosis axis. Restoration of ACE2 leads to homeostasis, which can be disrupted by SARS-CoV-2 virus uptake in COVID-19. AT1R, angiotensin 1 receptor; MAS, MAS receptor.
Paper: Altered Intestinal ACE2 Levels Are Associated With Inflammation, Severe Disease, and Response to Anti-Cytokine Therapy in Inflammatory Bowel Disease. Alka A. Potdar, et al. Gastroenterology. 2021 Feb;160(3):809-822.e7. PMC9671555, F4
Pathway figure: Altered Intestinal ACE2 Levels Are Associated With Inflammation, Severe Disease, and Response to Anti-Cytokine Therapy in Inflammatory Bowel Disease
